Regulated entity: CACNA1D
Type: protein
Organism: Homo sapiens
Identifier: Q01668
Protein name: Voltage-dependent L-type calcium channel subunit alpha-1D

Curated causal relations that act on it:
- DCC (Netrin receptor DCC) up-regulates the activity of CACNA1D.
  Evidence (PMID 12827203; Homo sapiens): DCC activation by a netrin-1 gradient creates a high-level [Ca2+]i gradient by triggering LCC activity and by stimulating the cAMP–PKA pathway, which further activates LCC in the plasma membrane (PM) and Ca2+ channels in the ER.
- RIMS1 (Regulating synaptic membrane exocytosis protein 1) up-regulates the activity of CACNA1D by binding.
  Evidence (PMID 28642685; Homo sapiens, cochlear hair cell): Here, we report an interaction of the C2B domain of RIM2α and RIM3γ with the C-terminus of the pore-forming α-subunit of CaV1.3 channels (CaV1.3α1), which mediate stimulus-secretion coupling at the ribbon synapses of cochlear inner hair cells (IHCs). In conclusion, we propose that RIM2α and RIM3γ directly interact with the C-terminus of the pore-forming subunit of CaV1.3 Ca2+ channels and positively regulate their plasma membrane expression in HEK293 cells.
- RIMS2 (Regulating synaptic membrane exocytosis protein 2) up-regulates the activity of CACNA1D by binding.
  Evidence (PMID 28642685; Homo sapiens, cochlear hair cell): Here, we report an interaction of the C2B domain of RIM2α and RIM3γ with the C-terminus of the pore-forming α-subunit of CaV1.3 channels (CaV1.3α1), which mediate stimulus-secretion coupling at the ribbon synapses of cochlear inner hair cells (IHCs). In conclusion, we propose that RIM2α and RIM3γ directly interact with the C-terminus of the pore-forming subunit of CaV1.3 Ca2+ channels and positively regulate their plasma membrane expression in HEK293 cells.
- RIMS3 (Regulating synaptic membrane exocytosis protein 3) up-regulates the activity of CACNA1D by binding.
  Evidence (PMID 28642685; Homo sapiens, cochlear hair cell): Here, we report an interaction of the C2B domain of RIM2α and RIM3γ with the C-terminus of the pore-forming α-subunit of CaV1.3 channels (CaV1.3α1), which mediate stimulus-secretion coupling at the ribbon synapses of cochlear inner hair cells (IHCs). In conclusion, we propose that RIM2α and RIM3γ directly interact with the C-terminus of the pore-forming subunit of CaV1.3 Ca2+ channels and positively regulate their plasma membrane expression in HEK293 cells.
- PRKACA (cAMP-dependent protein kinase catalytic subunit alpha) up-regulates the activity of CACNA1D by phosphorylation at Ser1700 (VNSDRRDsLQQTNTT), Ser1773 (AAHGKRPsIGNLEHV).
  Evidence (PMID 19074150; in vitro): We recently demonstrated that PKA activation led to increased alpha(1D) Ca(2+) channel activity in tsA201 cells by phosphorylation of the channel protein. Western blotting showed that the N terminus and C terminus were phosphorylated. Serines 1743 and 1816, two PKA consensus sites, were phosphorylated by PKA and identified by mass spectrometry.